Text mining of the figure suggests these Homo sapiens genes: LINC00689, ANGPT2, VPS51, MAS1, ACE2, AGTRAP, ACE, MAPK1, MAPK3, MAPK11, MAPK12, MAPK13, MAPK14, MAPK8, MAPK9, MAPK10, CRK, AIMP2, GRAP2, AHSA1, POLDIP2

Caption: The role of p38 MAPK pathway inhibitors in alleviating COVID-19 inflammatory response. Ang II and AT1R binding activate p38 MAPK pathway, which could remarkably increase pro-inflammatory cytokines release. On the other hand, Ang (1–7) and Mas receptor binding could diminish p38 MAPK pathway and counterbalance the effect of Ang II. ACE2 receptor transfers Ang II to Ang (1–7), and its binding to S protein of SARS-CoV-2 leads to the loss of ACE2 upon viral entry , , .
Paper: Recent clinical findings on the role of kinase inhibitors in COVID-19 management. Zahra Malekinejad, et al. Life Sci. 2022 Oct 1;306:120809-120809. PMC9278000, F3
Pathway figure: Recent clinical findings on the role of kinase inhibitors in COVID-19 management
